GRL-0617
Type: synthetic organic

Targets:
- CoV Papain-like protease (inhibitor, binding; pKd 5.0; sars-cov-2; PMID 33979649)
- CoV Papain-like protease (inhibitor, inhibition; pIC50 5.6-5.6; sars-cov-2; PMID 32428392, 33531496)
- CoV Papain-like protease (inhibitor, inhibition; pIC50 6.2; sars-cov; PMID 18852458)